Organism: Homo sapiens
Category: Metabolic

## Summary
Metabolites of Sertaconazole are predicted with biotransformer.

## Proteins
Cytochrome P450 3A4 (CYP3A4, P08684)

## Compounds and other labels in the diagram
Liver; Sertaconazole

## References
PMID 35536252

Pathway: Sertaconazole Predicted Metabolism Pathway (PW176403)